# CALR
Organism: Homo sapiens

Complexes listed under this subunit:
WNT7A, CALR, WLS [PDB; PDB:8tzo]
CALR, WNT3A, WLS [PDB; PDB:8tzr]
CALR x2, ERP29 x2 [PDB; PDB:5v90]
Calreticulin homo-oligomer complex: CALR x3 [CORUM, PDB; PMID 15383281; PDB:5lk5, PDB:3pos]